A glycan

[Properties]
* Mass: 458.4
* Composition: (Glc)1 (LAraf)1 (LRha)1

This glycan is (Glc)1 (LAraf)1 (LRha)1.
KEGG glycan G08834

[Cross-references]
* CCSD
* GlyTouCan: G12426NN
* JCGGDB: JCGG-STR014289
